AIM41 (SGD:S000005741)
Organism: Saccharomyces cerevisiae S288C
Type: Gene Ontology causal activity model

Annotated activities:
- AIM41 has no recorded biological process [no data found: GO_REF:0000015]
- AIM41 has no recorded molecular function [no data found: GO_REF:0000015]
Other statements:
- AIM41 (located in mitochondrion) [high throughput direct assay: PMID 16823961]